Pathway figure: Targeting JAK2 in the therapy of myeloproliferative neoplasms
Paper: Targeting JAK2 in the therapy of myeloproliferative neoplasms. Mamatha M. Reddy, et al. Expert Opin Ther Targets. ;16(3):313-324. PMC4051134, F5
Text mining of the figure suggests these Homo sapiens genes: EPOR, PIM1, PIM2
Text mining of the figure suggests these Mus musculus genes: Epor, Pim1, Pim2

Caption: Signaling through JAK2V617F requires a functional interaction of the kinase with a cytokine receptor, such as the erythropoietin receptor (EPOR). Activation of the JAK2 target STAT5 is sufficient for increased cell growth (in part through Pim1 and Pim2) as well as increased metabolism (indicated by increased glycolytic flux or elevated ROS and NADPH levels).
